Pathway figure: Myelin basic protein fragment induces sexually dimorphic transcriptome signatures of neuropathic pain in mice
Paper: A myelin basic protein fragment induces sexually dimorphic transcriptome signatures of neuropathic pain in mice. Andrei V. Chernov, et al. J Biol Chem. 2020 Jul 31;295(31):10807-10821. PMC7397096, F7
Possible Homo sapiens genes, matched automatically to the figure's text: CD40, TLR4, IL4, CBL, IL4R, PDK1, FOXO3, RUNX2, PGR, DDX5, HDAC3, TAC1, GRB2, PELP1, CARM1, BDNF, NCOR1, PC

Caption: IS MBP(84-104) causes striking sexual dimorphism in spinal nociceptive signaling. a, neuropathic pain network of PLC/IP3R/VGCC axis and ESR1/p300/CBP axis after IS MBP(84-104) in females (left panel) and males (right panel). Pathway components (molecules and complexes) are displayed as circles, arrows indicate molecular interactions according to Ingenuity IPA (Qiagen). Downstream biological processes are highlighted in blue. Red and green colors correspond to up- and down-regulated DE genes according to the color scale (log2FC). Gradient colors indicate regulation of individual components of protein complexes. Threshold FC ≥ 2, p ≤ 0.05. IP3R is a site of xestospongin C action in females (orange line). b, von Frey testing in female mice ipsilateral (left panel) and contralateral (right panel) to IS MBP(84-104) (30 μg in 3 μl). At day 10 after IS MBP(84-104), IT administered IP3R inhibitor, xestospongin C (X2628, 1 nmol/5 µl, n = 5), but not vehicle 10% DMSO (5 µl, n = 4), attenuated the established allodynia. Control i.p. gabapentin (100 mg/kg, n = 3) also attenuated IS MBP(84-104) allodynia. The mean withdrawal tactile thresholds are in gram force (g) ± S.E.; two-way ANOVA (b, left: treatment × time f = 3.220, p = 0.0162, time f = 9.681, p = 0.0002, treatment f = 15.94, p = 0.0011, subject f = 1.125, p = 0.3797; b, right: treatment × time f = 1.407, p = 0.2482, time f = 1.346, p = 0.2803, treatment f = 0.2114, p = 0.8134, subject f = 3.109, p = 0.0107) with Dunnett's post hoc test: *, p ≤ 0.05; **, p ≤ 0.01; ****, p ≤ 0.0001 relative to the DMSO control. Not all groups were tested at the 15- and 45-min time points; these time points are shown in the graph, but were not included in the data analysis. Red arrows indicate drug administration.
